SynGO synapse annotation of Ppp3r1
GO-CAM causal activity model. Organism: Mus musculus.
Rationale: Authors generated a calcineurin B knock out mice. The loss of CNB1 induced the loss of CNA subunit and therefore calcineurin activity in CA1 and DG regions of the hippocampus but not CA3 neurons. Authors focussed in the Schaffer collateral-CA1 synapse in hippocampal slices to investigate the electrophysiological properties of neurons lacking CNB1, which in this model and in this synapse is absent only in the postsynaptic compartment. LTD induced with low-frequency stimulation was significantly reduced in the mutant mice. When studying plasticity in conditions where LTP and LTD compete, mutant mice showed a preference for LTP over LTD. Interestingly, the same LTD protocol that failed to induce LTD in mutant mice was able to reverse LTP when delivered 30 min after LTP induction. 17/11/2017 Pim - The original selected term was regulation of 'postsynaptic process involved in chemical synaptic transmission (GO:0099565)'. This s correct especially considering that the genetic perturbation was only conducted in the postsynaptic cell - I have changed the term to 'postsynaptic modulation of chemical synaptic transmission (GO:0099170)'. Experimental description: From M&M section: Experiments were performed in hippocampal slices from WT and mutant mice. Mutant mice were generated using (literal): "a fCNB1-targeting vector was constructed such that the three major coding exons, E2, E3, and E4, were flanked by a loxP site and an LFNT cassette".
Gene products: Ppp3r1

Annotated activities:
1. activity of Ppp3r1 [PMID 11733061]
   part of: postsynaptic modulation of chemical synaptic transmission (occurs in Schaffer collateral - CA1 synapse) [PMID 11733061]